SynGO synapse annotation of Eef1d
GO-CAM causal activity model. Organism: Mus musculus.
Rationale: The supplemental table S1 contains proteins identified in the PSD preparation (Synaptic junctional protein preparation). For proteins coming from datasets derived from PSD (detergent-resistant synaptic junctions) preparations without defined selection / enrichment of the pre- or postsynaptic compartment we cannot assign these proteins to excitatory and/or inhibitory nor to the presynapse or / and postsynapse without further information.. Experimental description: "Briefly, brains from adult mice (strain C57BL/6J; first experiment: 3-12 months of age; second experiment: 4-16 months; n ≥ 14 per experiment) were dissected;..." P.683

Annotated activities:
1. activity of Eef1d [cell fractionation, mass spectrometry: PMID 18056256]
   occurs in: synapse (part of glutamatergic synapse (part of brain)) [PMID 18056256]

Gene products: Eef1d